szy-16 (WB:WBGene00077744)
Organism: Caenorhabditis elegans
Type: Gene Ontology causal activity model

Annotated activities:
- WBGene00077744 acts causally upstream of or within centrosome duplication [genetic interaction: PMID 17446307]